A KEGG ortholog group

## Pathways
Neuroactive ligand-receptor interaction (map04080)
Neuroactive ligand signaling (map04082)
Cadherin signaling (map04519)
Retrograde endocannabinoid signaling (map04723)
GABAergic synapse (map04727)
map04900 (map04900)
Morphine addiction (map05032)
Nicotine addiction (map05033)

## Diseases
Early infantile epileptic encephalopathy (H00606)
Febrile seizures (H00783)
Childhood absence epilepsy (H02215)
Generalized epilepsy with febrile seizures plus (H02564)

## Functional classification
KEGG Orthology (KO) > Brite Hierarchies > Protein families: signaling and cellular processes > Ion channels
Ion channels > Ligand-gated channels > GABA-A

Name of this ortholog: gamma-aminobutyric acid receptor subunit gamma
KEGG ortholog K05186
Symbol: GABRG

## Genes in model organisms
Homo sapiens (human): GABRG1, GABRG2, GABRG3
Mus musculus (house mouse): Gabrg1, Gabrg2, Gabrg3
Rattus norvegicus (rat): Gabrg1, Gabrg2, Gabrg3
Danio rerio (zebrafish): gabrg2, gabrg1, gabrg3

## Cross-references
GO: 0004890
TC: 1.A.9.5

## References
Wang JB et al. The GABA(A) receptor gamma1-subunit in seizure prone (DBA/2) and resistant (C57BL/6) mice. Brain Res Bull 45:421-5 (1998) PMID:9527017
Pritchett DB et al. Importance of a novel GABAA receptor subunit for benzodiazepine pharmacology. Nature 338:582-5 (1989) PMID:2538761
Hadingham KL et al. Expression and pharmacology of human GABAA receptors containing gamma 3 subunits. Eur J Pharmacol 291:301-9 (1995) PMID:8719414
